Organism: Pseudomonas aeruginosa PAO1
Location: Cytoplasmic
General function: regulation of transcription, DNA-templated
Specific function: sequence-specific DNA binding transcription factor activity

Protein: probable transcriptional regulator (PA3776)